RHEA:85819: an alpha-L-Fuc-(1->2)-beta-D-Gal-(1->3)-alpha-D-GalNAc derivative + H2O = a beta-D-galactosyl-(1->3)-N-acetyl-alpha-D-galactosaminyl derivative + L-fucose

Left side:
- an alpha-L-Fuc-(1->2)-beta-D-Gal-(1->3)-alpha-D-GalNAc derivative [α-L-Fuc-(1→2)-β-D-Gal-(1→3)-α-D-GalNAc]: CHEBI:233962; formula C20H34NO15R, charge 0; SMILES *O[C@H]1O[C@H](CO)[C@H](O)[C@H](O[C@@H]2O[C@H](CO)[C@H](O)[C@H](O)[C@H]2O[C@@H]2O[C@@H](C)[C@@H](O)[C@@H](O)[C@@H]2O)[C@H]1NC(C)=O
- H2O [water]: CHEBI:15377; formula H2O, charge 0; SMILES O
Right side:
- a beta-D-galactosyl-(1->3)-N-acetyl-alpha-D-galactosaminyl derivative [β-D-galactosyl-(1→3)-N-acetyl-α-D-galactosaminide]: CHEBI:133470; formula C14H24NO11R, charge 0; SMILES *O[C@H]1O[C@H](CO)[C@H](O)[C@H](O[C@@H]2O[C@H](CO)[C@H](O)[C@H](O)[C@H]2O)[C@H]1NC(C)=O
- L-fucose [L-fucopyranose]: CHEBI:2181; formula C6H12O5, charge 0; SMILES C[C@@H]1OC(O)[C@@H](O)[C@H](O)[C@@H]1O
Reaction SMILES (left to right): *O[C@H]1O[C@H](CO)[C@H](O)[C@H](O[C@@H]2O[C@H](CO)[C@H](O)[C@H](O)[C@H]2O[C@@H]2O[C@@H](C)[C@@H](O)[C@@H](O)[C@@H]2O)[C@H]1NC(C)=O.[H]O[H]>>*O[C@H]1O[C@H](CO)[C@H](O)[C@H](O[C@@H]2O[C@H](CO)[C@H](O)[C@H](O)[C@H]2O)[C@H]1NC(C)=O.C[C@@H]1OC(O)[C@@H](O)[C@H](O)[C@@H]1O
Status: approved, chemically balanced.

Literature: PMID:36997505
